2,4-dinitroanisole O-demethylase
Rhea reaction RHEA:44636

Enzyme classification: EC 3.3.2.14, 2,4-dinitroanisole O-demethylase
Equation: 2,4-dinitroanisole + H2O = 2,4-dinitrophenol + methanol + H(+)
Left side:
- 2,4-dinitroanisole: CHEBI:84559; formula C7H6N2O5, charge 0; SMILES COc1ccc([N+](=O)[O-])cc1[N+](=O)[O-]
- H2O [water]: CHEBI:15377; formula H2O, charge 0; SMILES O
Right side:
- 2,4-dinitrophenol [2,4-dinitrophenol(1−)]: CHEBI:84561; formula C6H3N2O5, charge -1; SMILES O=[N+]([O-])c1ccc([O-])c([N+](=O)[O-])c1
- methanol: CHEBI:17790; formula CH4O, charge 0; SMILES CO
- H(+) [hydron]: CHEBI:15378; formula H, charge 1; SMILES [H+]
Reaction SMILES (left to right): COC1=CC=C([N+](=O)[O-])C=C1[N+](=O)[O-].[H]O[H]>>O=[N+]([O-])C1=CC=C([O-])C([N+](=O)[O-])=C1.CO.[H+]
Status: approved, chemically balanced.
Cross-references: MetaCyc RXN-16303; KEGG R11189

Enzymes curated in Swiss-Prot (2 proteins, 1 organisms):
- Nocardioides sp. (strain JS1661): dnhA, 2,4-dinitroanisole O-demethylase subunit alpha (A0A096ZEC9; experimental; PMID:25281383); dnhB, 2,4-dinitroanisole O-demethylase subunit beta (A0A096ZED0; experimental; PMID:25281383)

Literature: PMID:25281383
